Procarbazine hydrochloride
KEGG compound C07376

Properties:
* Formula: C12H19N3O. HCl
* Exact mass: 257.1295
* Mol weight: 257.76

Comment:
* Same as: D00478

Cross-references:
* CAS: 366-70-1
* PubChem: 9580
* ChEBI: 71428
